oxalate degradation II

Organisms with evidence: Arabidopsis thaliana, Escherichia coli str. K-12 substr. MG1655, Oxalobacter formigenes
Source: MetaCyc

Reactions in order:
1. succinyl-CoA + oxalate <=> succinate + oxalyl-CoA (EC 2.8.3.2; OXALATE-COA-TRANSFERASE-RXN)
   enzyme: oxalate CoA-transferase, gene not recorded
2. oxalyl-CoA + H+ => formyl-CoA + CO2 (EC 4.1.1.8; OXALYL-COA-DECARBOXYLASE-RXN)
   enzyme: oxalyl-CoA decarboxylase [Arabidopsis thaliana], encoded by AT5G17380 (At5g17380)
   enzyme: oxalyl-CoA decarboxylase [Escherichia coli], encoded by oxc (b2373); inhibited by coenzyme A (competitive)
   enzyme: oxalyl-CoA decarboxylase, gene not recorded; cofactors: thiamine diphosphate; inhibited by p-chloromercuriphenylsulfonate, Mg2+
   enzyme: oxalyl-CoA decarboxylase [Oxalobacter formigenes], encoded by oxc (P40149); cofactors: Mg2+, thiamine diphosphate
3. formyl-CoA + oxalate <=> formate + oxalyl-CoA (EC 2.8.3.16; RXN0-1382)
   enzyme: formyl-CoA transferase [Escherichia coli], encoded by frc (b2374); inhibited by acetyl-CoA (uncompetitive), oxalate, coenzyme A; located in cytosol
   enzyme: formyl-CoA transferase [Oxalobacter formigenes], encoded by frc (O06644)

Genes (3): AT5G17380, oxc, frc

Identifier: PWY-6695
Pathway class: Oxalate Degradation
Expected taxonomic range: Bacteria
